(methyl)glyoxal oxidase
Rhea reaction RHEA:49636

Enzyme classification: EC 1.2.3.15, (methyl)glyoxal oxidase
Equation: methylglyoxal + O2 + H2O = pyruvate + H2O2 + H(+)
Left side:
- methylglyoxal: CHEBI:17158; formula C3H4O2, charge 0; SMILES CC(=O)C=O
- O2 [dioxygen]: CHEBI:15379; formula O2, charge 0; SMILES O=O
- H2O [water]: CHEBI:15377; formula H2O, charge 0; SMILES O
Right side:
- pyruvate: CHEBI:15361; formula C3H3O3, charge -1; SMILES CC(=O)C(=O)[O-]
- H2O2 [hydrogen peroxide]: CHEBI:16240; formula H2O2, charge 0; SMILES OO
- H(+) [hydron]: CHEBI:15378; formula H, charge 1; SMILES [H+]
Reaction SMILES (left to right): [H]C(=O)C(C)=O.O=O.[H]O[H]>>CC(=O)C(=O)[O-].[H]OO[H].[H+]
Status: approved, chemically balanced.
Gene Ontology function: GO:0004031 aldehyde oxidase activity
Cross-references: MetaCyc RXN-17510; KEGG R11352
Specific form of: an aldehyde + O2 + H2O = a carboxylate + H2O2 + H(+) (RHEA:16829)

Enzymes curated in Swiss-Prot (1 proteins, 1 organisms):
- Phanerodontia chrysosporium (White-rot fungus) (Sporotrichum pruinosum): GLX, Aldehyde oxidase GLOX (Q01772; physiological direction left-to-right; experimental; PMID:3553159, PMID:8557673)

Literature: PMID:8557673, PMID:3553159, PMID:8346264, PMID:7592374
